MNXR144902: quinone oxidoreductase

Reaction: semiquinone-8 (MNXM21715) + NADP(+) (MNXM5) = ubiquinone-2 (MNXM723089) + NADPH (MNXM738702)
Not balanced or not checked.
Compounds:
- semiquinone-8 (MNXM21715; seedM:cpd17097)
- NADP(+) (MNXM5; chebi:58349), C21H25N7O17P3, charge -3, SMILES NC(=O)C1=CC=C[N+]([C@@H]2O[C@H](COP(=O)([O-])OP(=O)([O-])OC[C@H]3O[C@@H](N4C=NC5=C4N=CN=C5N)[C@H](OP(=O)([O-])[O-])[C@@H]3O)[C@@H](O)[C@H]2O)=C1
- ubiquinone-2 (MNXM723089; chebi:46372), C19H26O4, charge 0, SMILES COC1=C(OC)C(=O)C(C/C=C(\C)CCC=C(C)C)=C(C)C1=O
- NADPH (MNXM738702; chebi:57783), C21H26N7O17P3, charge -4, SMILES NC(=O)C1=CN([C@@H]2O[C@H](COP(=O)([O-])OP(=O)([O-])OC[C@H]3O[C@@H](N4C=NC5=C4N=CN=C5N)[C@H](OP(=O)([O-])[O-])[C@@H]3O)[C@@H](O)[C@H]2O)C=CC1

The same reaction in each source database:
- ModelSEED rxn13898 (quinone oxidoreductase; QUINOR): NADPH + Q = NADP + semiquinone-8
